CHRNA5: pathway-derived functional interactions
Reactome functional interaction network. Organism: Homo sapiens.

CHRNA5 is functionally linked, without direction, to [same complex] CHRNA3, CHRNA7, CHRNB2, CHRNB4.